Pathway figure: Inositol phosphorylceramide synthase null Leishmania are viable and virulent in animal infections where salvage of host sphingomyelin predominates
Paper: Inositol phosphorylceramide synthase null Leishmania are viable and virulent in animal infections where salvage of host sphingomyelin predominates. F. Matthew Kuhlmann, et al. J Biol Chem. 2022 Nov;298(11):102522. PMC9637897, F10
Possible Mus musculus genes, matched automatically to the figure's text: sb, It, Sms

Caption: Summary of relevant SLs and their relative abundances in Leishmania amastigotes and murine host macrophages and potential salvage and metabolic routes.Leishmania amastigotes lack de novo sphingoid base (SB) synthesis so SL synthetic and/or salvage pathways are shown starting at this point. The spectrum of SLs considered is restricted to SLs with C16 and C18 fatty acyl chains relevant to IPC synthesis and is based on the present study or published data (, ) (). The structures of ceramides or the ceramide anchor of SMs and IPCs is shown, with larger font heights signifying approximate relative abundance. The host ceramide or SM anchors are colored to match those of the Leishmania IPCs to facilitate discussion about potential host origins. Question marks indicate lack of information about the relative role of the indicated pathway in IPC synthesis. The heavy dashed black arrow marks the highly abundant d18:1/16:0-SM in both Leishmania amastigotes and the host and is discussed further in the text. IPC, inositol phosphorylceramide; SL, sphingolipid; SM, sphingomyelin.
